Caption: Role of oxidative stress in periodontal and peri-implant tissue homeostasis and disease progression. Under normal conditions, reactive oxygen species (ROS) are produced at physiological levels and balanced by endogenous antioxidant systems, maintaining tissue homeostasis and supporting normal cellular signaling. During microbial challenge, pathogenic biofilms stimulate immune cell activation, leading to excessive ROS production that exceeds antioxidant buffering capacity. This imbalance results in oxidative stress, causing damage to connective tissue, DNA fragmentation, mitochondrial dysfunction, and lipid peroxidation. Persistent oxidative stress promotes inflammation, extracellular matrix degradation, alveolar bone loss, and impaired tissue repair. Sustained ROS generation further amplifies inflammatory pathways, creating a self-perpetuating cycle of oxidative injury and chronic periodontal and peri-implant tissue destruction. This figure was created by the authors using FigureLab
Paper: Oxidative stress and antioxidant pathways in the pathogenesis of periodontitis and peri-implantitis: mechanistic insights and therapeutic potentials. Nada Tawfig Hashim, et al. Front Oral Health. 2026 Apr 29;7(NA). PMC13168080, F1
Pathway figure: Oxidative stress in periodontal and peri-implant tissue homeostasis and disease progression
